PKP4: pathway-derived functional interactions
Reactome functional interaction network. Organism: Homo sapiens.

PKP4 is functionally linked, without direction, to [same complex, shared input] FLG, PERP.
PKP4 is functionally linked, without direction, to [same complex] DSC1, DSC2, DSC3, DSG1, DSG2, DSG3, DSG4, DSP, JUP.